Relations of Homo sapiens TAGAP in PhosphoSitePlus, through Pathway Commons

TAGAP has its phosphorylation controlled by EPHB2 [PMID 20736484, 32312989].